MNXR102306: Phosphatidate transport via ABC system (n-C14:1, periplasm)

Reaction: H(+) (MNXM1) [side 1] + ADP (MNXM40333) [side 1] + 1,2-ditetradec-7-enoyl-sn-glycerol 3-phosphate (MNXM90512) [side 2] + phosphate (MNXM9) [side 1] = ATP (MNXM3) [side 1] + 1,2-ditetradec-7-enoyl-sn-glycerol 3-phosphate (MNXM90512) [side 1] + H2O (WATER) [side 1]
Mass and charge balanced. Transport between compartments.
Compounds:
- H(+) (MNXM1; mnx:PROTON), H, charge 1, SMILES [H+]
- ADP (MNXM40333; chebi:456216), C10H12N5O10P2, charge -3, SMILES NC1=NC=NC2=C1N=CN2[C@@H]1O[C@H](COP(=O)([O-])OP(=O)([O-])[O-])[C@@H](O)[C@H]1O
- 1,2-ditetradec-7-enoyl-sn-glycerol 3-phosphate (MNXM90512; biggM:pa141), C31H56O8P, charge -1, SMILES CCCCCCC=CCCCCCC(=O)OCC(COP(=O)([O-])O)OC(=O)CCCCCC=CCCCCCC
- phosphate (MNXM9; chebi:43474), HO4P, charge -2, SMILES [H]OP(=O)([O-])[O-]
- ATP (MNXM3; chebi:30616), C10H12N5O13P3, charge -4, SMILES NC1=NC=NC2=C1N=CN2[C@@H]1O[C@H](COP(=O)([O-])OP(=O)([O-])OP(=O)([O-])[O-])[C@@H](O)[C@H]1O
- H2O (WATER; mnx:WATER), H2O, charge 0, SMILES [H]O[H]

The same reaction in each source database:
- BiGG PA141abcpp (Phosphatidate transport via ABC system (n-C14:1, periplasm)): ADP C10H12N5O10P2 [cytosol] + H+ [cytosol] + Phosphate [cytosol] + 1,2-ditetradec-7-enoyl-sn-glycerol 3-phosphate [periplasm] = ATP C10H12N5O13P3 [cytosol] + H2O H2O [cytosol] + 1,2-ditetradec-7-enoyl-sn-glycerol 3-phosphate [cytosol]
- ModelSEED rxn09055 (phosphatidate transport via ABC system (n-C14:1, periplasm); PA141abcpp; phosphatidate transport via ABC system (n-C14:1)): H2O [inside] + ATP [inside] + 1,2-ditetradec-7-enoyl-sn-glycerol 3-phosphate [inside] = ADP [inside] + Phosphate [inside] + H+ [inside] + 1,2-ditetradec-7-enoyl-sn-glycerol 3-phosphate [outside]
